Candidate Homo sapiens genes, from OCR of the figure and alias matching: FOS, FOSL2, PDCD1, TRG, STAT3, TRA, JUN, FOSB, JAK3, NFKB1, CD274, FOSL1, JUNB, TRB, TRD, JUND

Caption: PD-L1 is a well-known immune suppressive factor in a variety of cancer types. Two possible mechanisms of PDL1 regulation in EBV positive NPC was proposed. The first one (innate immune resistance): constitutive oncogenic pathway activation mediated by LMP1 up-regulates PD-L1 expression, which is independent of inflammatory signals in the tumor microenvironment; and the second one (adaptive immune resistance): PD-L1 is induced in response to inflammatory signals, such as IFN-γ, which are produced during an active anti-viral and anti-tumor immune response.
Paper: EBV-driven LMP1 and IFN-γ up-regulate PD-L1 in nasopharyngeal carcinoma: Implications for oncotargeted therapy. Wenfeng Fang, et al. Oncotarget. 2014 Dec;5(23):12189-12202. PMC4322961, F7
Pathway figure: EBV-driven LMP1 and IFNG up-regulate PD-L1 in nasopharyngeal carcinoma: Implications for oncotargeted therapy
